A drug

Properties
  Source: Althaea officinalis
  Component: Starch, Arabinogalactan, Flavonoid, Phenolic acid

Efficacy
  Mucosal protectant

The drug described above: Marsh mallow
KEGG drug D12019
Also called: Althea root

Classification
  Anatomical Therapeutic Chemical (ATC) classification > R RESPIRATORY SYSTEM > R05 COUGH AND COLD PREPARATIONS > R05C EXPECTORANTS, EXCL. COMBINATIONS WITH COUGH SUPPRESSANTS > R05CA Expectorants > R05CA05 Althaeae radix
  Crude drugs > Dicot plants: rosids > Malvaceae (mallow family)

Comment
  Malvaceae (mallow family) Marshmallow root
  ATC code: R05CA05

Cross-references
  PubChem: 497620432
